glutathione-mediated detoxification II

9 reactions in ModelSEED biochemistry, ordered through shared intermediates.

1. RX:glutathione R-transferase (rxn19876): GSH + RX <=> H+ + Halide + S-Substituted-Glutathione. EC 2.5.1.18
2. RXN-12532.c (rxn22976): H2O + S-Substituted-Glutathione <=> Glycine + S-Substituted-Glutamyl-Cysteine. EC 3.4.17.-, 3.4.17.b
3. RXN-12533.c (rxn22977): H2O + S-Substituted-Glutamyl-Cysteine <=> L-Glutamate + S-Substituted-L-Cysteines. EC 3.4.13.-, 3.4.13.M2
4. glutamine transaminase K/cysteine conjugate beta-lyase (rxn19349): H2O + S-Substituted-L-Cysteines <=> NH3 + Pyruvate + Thiols. EC 4.4.1.13
5. thiol S-methyltransferase (rxn27315): S-Adenosyl-L-methionine + Thiols <=> S-Adenosyl-homocysteine + H+ + Methyl-thioethers. EC 2.1.1.9
6. RXN-12534.c (rxn22978): Malonyl-CoA + S-Substituted-L-Cysteines <=> CoA + H+ + N-Malonyl-L-Cysteine-S-Conjugate. EC 2.3.1.-
7. RXN-6641.c (rxn24182): H2O + S-Substituted-Glutathione <=> L-Glutamate + CPD-6262. EC 3.4.19.9
8. RXN-6642.c (rxn24184): H2O + CPD-6262 <=> Glycine + S-Substituted-L-Cysteines. EC 3.4.11.2
9. unnamed reaction (rxn44159): H2O [inside] + ATP [inside] + S-Substituted-Glutathione [inside] => ADP [inside] + Phosphate [inside] + H+ [inside] + S-Substituted-Glutathione [outside]. dG'0 -6.3 +/- 0.1 kcal/mol (eQuilibrator)

Classes: Detoxification